Pathway figure: The relevance of the sphingolipid rheostat in retina photoreceptors
Paper: Sphingolipids as Emerging Mediators in Retina Degeneration. M. Victoria Simón, et al. Front Cell Neurosci. 2019;13:246. PMC6581011, F4

Caption: The relevance of the sphingolipid rheostat in retina photoreceptors. Increases in Cer levels through the activation of its de novo synthesis or the SMase pathway trigger photoreceptor death; this death is also induced after Cer hydrolysis to increase Sph levels, mediated by ceramidase (CDase). In turn, S1P and C1P promote photoreceptor survival and differentiation. Docosahexaenoic acid (DHA) promotes survival by regulating the sphingolipid rheostat, inhibiting SMase or stimulating the synthesis of glucosylceramide (GlucoCer) to decrease Cer levels or enhancing the synthesis of S1P. Exogenous addition of C1P also promotes photoreceptor survival and differentiation.
